A biochemical reaction

Equation
2 ATP + N-Acetyl-L-aspartate + 2 L-Glutamate <=> 2 ADP + 2 Orthophosphate + N-Acetylaspartylglutamylglutamate

Compounds
  ATP (C00002, C10H16N5O13P3)
  ADP (C00008, C10H15N5O10P2)
  Orthophosphate (C00009, H3PO4)
  L-Glutamate (C00025, C5H9NO4)
  N-Acetyl-L-aspartate (C01042, C6H9NO5)
  N-Acetylaspartylglutamylglutamate (C20776, C16H23N3O11)

Substrate-product pairs
  ATP / ADP (RC00002)
  L-Glutamate / N-Acetylaspartylglutamylglutamate (RC00064)
  N-Acetyl-L-aspartate / N-Acetylaspartylglutamylglutamate (RC00141)
  L-Glutamate / N-Acetylaspartylglutamylglutamate (RC01227)

This reaction is N-acetyl-L-aspartate:L-glutamate ligase (ADP, N-acetyl-L-aspartyl-L-glutamyl-L-glutamate-forming).
KEGG reaction R10679

Enzymes
  N-acetylaspartylglutamylglutamate synthase (EC 6.3.2.42)

Orthologs
  N-acetylaspartylglutamate/N-acetylaspartylglutamylglutamate synthase (RIMKLA, NAAGS-II, K18311): human RIMKLA

Comment
  two-step reaction (see R10678+R10693)

Cross-references
  RHEA: 40042
